Reaction: ATP + H2O + Hydrogencarbonate <-> ADP + Phosphate + CO2 (SABIO-RK)
MetaNetX Reaction: MNXR133671

Escherichia coli: biotin carboxylase (EC 6.3.4.14).
  - H2O + ATP + Hydrogencarbonate => CO2 + Phosphate + ADP; rate law Michaelis-Menten; recombinant; pH 8, 25 °C; Km(ATP) 8.1e-05 ± 3e-06 M, Vmax/Km(ATP) 15 ± 0.8333 M^-1 s^-1, Vmax 0.001217 ± 1.667e-05 s^-1
Escherichia coli: biotin carboxylase (EC 6.3.4.14), accC (P24182). Source: Mutations at four active site residues of biotin carboxylase abolish substrate-induced synergism by biotin (PMID 10079084).
  - Hydrogencarbonate + ATP + H2O => Phosphate + CO2 + ADP
  - ATP + H2O + Hydrogencarbonate => CO2 + ADP + Phosphate
  - H2O + ATP + Hydrogencarbonate => Phosphate + ADP + CO2
  - ATP + Hydrogencarbonate + H2O => Phosphate + CO2 + ADP
  - H2O + ATP + Hydrogencarbonate => CO2 + ADP + Phosphate; rate law Michaelis-Menten; recombinant; pH 8, 25 °C; Km(Hydrogencarbonate) 0.00037 ± 4e-05 M
  - Hydrogencarbonate + ATP + H2O => Phosphate + ADP + CO2
  - H2O + ATP + Hydrogencarbonate => ADP + Phosphate + CO2
  - ATP + Hydrogencarbonate + H2O => CO2 + ADP + Phosphate
Escherichia coli: biotin carboxylase (EC 6.3.4.14), accC (P24182). Source: Do cysteine 230 and lysine 238 of biotin carboxylase play a role in the activation of biotin? (PMID 10747803).
  - H2O + ATP + Hydrogencarbonate => CO2 + ADP + Phosphate
  - H2O + Hydrogencarbonate + ATP => Phosphate + ADP + CO2
  - Hydrogencarbonate + ATP + H2O => CO2 + Phosphate + ADP; activated by Biotin
  values for mutant C230A, pH 8.0, 25.0 °C: Km(ATP) 0.00423 M, Km(Hydrogencarbonate) 0.0007 M, kcat(ATP) 0.0017 s^-1, kcat(Hydrogencarbonate) 0.0017 s^-1
  values for mutant K238Q, pH 8.0, 25.0 °C: Km(ATP) 0.00687 M, kcat(ATP) 0.00195 s^-1
Escherichia coli: biotin carboxylase (EC 6.3.4.14), accC (P24182). Source: Site-directed mutagenesis of ATP binding residues of Biotin carboxylase (PMID 11346647).
  - Hydrogencarbonate + ATP + H2O => Phosphate + CO2 + ADP; cofactor Mg2+, Biotin; rate law Michaelis-Menten; recombinant; pH 8, 25 °C; concentration(Biotin) 0.06 M, Km(Hydrogencarbonate) 0.0011 ± 0.0003 M, Vmax 0.001217 ± 1.667e-05 s^-1, concentration(ATP) 0.025 M
  - Hydrogencarbonate + ATP + H2O => ADP + Phosphate + CO2; cofactor Mg2+, Biotin
  - Hydrogencarbonate + H2O + ATP => Phosphate + ADP + CO2; cofactor Mg2+, Biotin
  - ATP + H2O + Hydrogencarbonate => Phosphate + CO2 + ADP; cofactor Biotin, Mg2+
  - ATP + Hydrogencarbonate + H2O => Phosphate + ADP + CO2; cofactor Mg2+
  - ATP + H2O + Hydrogencarbonate => Phosphate + ADP + CO2; cofactor Mg2+
  - ATP + H2O + Hydrogencarbonate => ADP + Phosphate + CO2; cofactor Mg2+
  - ATP + Hydrogencarbonate + H2O => CO2 + Phosphate + ADP; cofactor Mg2+
  - ATP + Hydrogencarbonate + H2O => Phosphate + CO2 + ADP; cofactor Biotin, Mg2+
Escherichia coli: biotin carboxylase (EC 6.3.4.14), accC (P24182). Source: Kinetic characterization of mutations found in propionic acidemia and methylcrotonylglycinuria: evidence for cooperativity in biotin carboxylase (PMID 14960587).
  - Hydrogencarbonate + ATP + H2O => CO2 + Phosphate + ADP
  - ATP + Hydrogencarbonate + H2O => Phosphate + ADP + CO2
  - ATP + Hydrogencarbonate + H2O => ADP + CO2 + Phosphate
  - ATP + H2O + Hydrogencarbonate => ADP + Phosphate + CO2
  values for mutant R338Q, pH 8.0, 25.0 °C: Km(ATP) 0.0044 M
  values for mutant R338S, pH 8.0, 25.0 °C: Km(ATP) 0.0051 M
  values for mutant M169K, pH 8.0, 25.0 °C: Km(ATP) 0.00026 M